Pathway: NAD(+) biosynthesis
Organism: Gillisella ampelina (strain ATCC BAA-846 / DSM 112012 / S4) (Agrobacterium vitis)

Class: Cofactor biosynthesis

Sub-pathway: nicotinate D-ribonucleotide from nicotinate
Step 1 of 1: Nicotinate phosphoribosyltransferase, gene pncB (Avi_0250), UniProt B9JYR4, EC 6.3.4.21
  5-phospho-alpha-D-ribose 1-diphosphate + nicotinate + ATP + H2O = nicotinate beta-D-ribonucleotide + ADP + phosphate + diphosphate [RHEA:36163]
  Evidence for the pathway: by sequence model
